Network: HBV HBx to RIG-I-like receptor signaling pathway
KEGG network element N00268, Homo sapiens
Type: Pathogen

Definition:
X -| MAVS

Steps:
1) X inhibits MAVS.

Perturbants:
* K21854 (X)  X; HBV protein X

Genes:
* MAVS; mitochondrial antiviral signaling protein (GeneID 57506)

Network maps:
* RLR signaling (nt06519)
* Hepatocellular carcinoma (nt06263)
* Hepatitis B virus (HBV) (nt06162)

Pathways:
* Hepatitis B (hsa05161)

Diseases:
* Hepatocellular carcinoma (H00048)

References:
* Revill P and Yuan Z. New insights into how HBV manipulates the innate immune response to establish acute and persistent infection. Antivir Ther 18:1-15 (2013) doi:10.3851/IMP2542
* Hopcraft SE and Damania B. Tumour viruses and innate immunity. Philos Trans R Soc Lond B Biol Sci 372:20160267 (2017) doi:10.1098/rstb.2016.0267
